Organism: Salmonella paratyphi C (strain RKS4594)

Sub-pathway: lipid IV(A) from (3R)-3-hydroxytetradecanoyl-[acyl-carrier-protein] and UDP-N-acetyl-alpha-D-glucosamine
Step 1 of 6: Acyl-[acyl-carrier-protein]--UDP-N-acetylglucosamine O-acyltransferase, gene lpxA (SPC_0244), UniProt C0Q6K4, EC 2.3.1.129
  a (3R)-hydroxyacyl-[ACP] + UDP-N-acetyl-alpha-D-glucosamine = a UDP-3-O-[(3R)-3-hydroxyacyl]-N-acetyl-alpha-D-glucosamine + holo-[ACP] [RHEA:67812]
  Location: Cytoplasm
  Function: Involved in the biosynthesis of lipid A, a phosphorylated glycolipid that anchors the lipopolysaccharide to the outer membrane of the cell.
  Evidence for the pathway: by sequence model
Step 2 of 6: UDP-3-O-acyl-N-acetylglucosamine deacetylase, gene lpxC (SPC_0143), UniProt C0Q5J2, EC 3.5.1.108
  a UDP-3-O-[(3R)-3-hydroxyacyl]-N-acetyl-alpha-D-glucosamine + H2O = a UDP-3-O-[(3R)-3-hydroxyacyl]-alpha-D-glucosamine + acetate [RHEA:67816]
  Cofactors: Zn(2+)
  Evidence for the pathway: by sequence model
Step 4 of 6: UDP-2,3-diacylglucosamine hydrolase, gene lpxH (SPC_0549), UniProt C0PVI6, EC 3.6.1.54
  UDP-2-N,3-O-bis[(3R)-3-hydroxytetradecanoyl]-alpha-D-glucosamine + H2O = 2-N,3-O-bis[(3R)-3-hydroxytetradecanoyl]-alpha-D-glucosaminyl 1-phosphate + UMP + 2 H(+) [RHEA:25213]
  Cofactors: Mn(2+)
  Location: Cell inner membrane; Peripheral membrane protein; Cytoplasmic side
  Evidence for the pathway: by sequence model
Step 5 of 6: Lipid-A-disaccharide synthase, gene lpxB (SPC_0245), UniProt C0Q6K5, EC 2.4.1.182
  2-N,3-O-bis[(3R)-3-hydroxytetradecanoyl]-alpha-D-glucosaminyl 1-phosphate + UDP-2-N,3-O-bis[(3R)-3-hydroxytetradecanoyl]-alpha-D-glucosamine = lipid A disaccharide (E. coli) + UDP + H(+) [RHEA:22668]
  a lipid X + a UDP-2-N,3-O-bis[(3R)-3-hydroxyacyl]-alpha-D-glucosamine = a lipid A disaccharide + UDP + H(+) [RHEA:67828]
  Evidence for the pathway: by sequence model
Step 6 of 6: Tetraacyldisaccharide 4'-kinase, gene lpxK (SPC_0986), UniProt C0PXV2, EC 2.7.1.130
  a lipid A disaccharide + ATP = a lipid IVA + ADP + H(+) [RHEA:67840]
  Function: Transfers the gamma-phosphate of ATP to the 4'-position of a tetraacyldisaccharide 1-phosphate intermediate (termed DS-1-P) to form tetraacyldisaccharide 1,4'-bis-phosphate (lipid IVA).
  Evidence for the pathway: by sequence model

Pathway: lipid IV(A) biosynthesis (glycolipid biosynthesis) in Salmonella paratyphi C (strain RKS4594).
